Tubulysin A
KEGG compound C15702

Properties:
  Formula: C43H65N5O10S
  Exact mass: 843.4452
  Mol weight: 844.0687
  Sequence: 0 Pip  1 Ile  2 Val  3 Mao  4 Cys  5 Tyr  6 Mtn
  Type: PKNRP
  Organism: Angiococcus disciformis
  Gene: 0 TubB [UP:Q5ZPB0] 1-2 TubC [UP:Q5ZPA9] 3-4 TubD [UP:Q5ZPA8] 5 TubE [UP:Q5ZPA7] 6 TubF [UP:Q5ZPA6]

Comment:
  0 Pip is modified by N-methyl. (i.e. N-Methyl-L-pipecolic acid)

Cross-references:
  PubChem: 47205028
  ChEBI: 80034
  KNApSAcK: C00015653
  NIKKAJI: J1.435.028D
